MIR663B (Homo sapiens): relations recorded in Comparative Toxicogenomics Database

MIR663B is affected by aflatoxin B1 [PMID 32234424]; all-trans-retinoic acid [PMID 23284745]; beryllium sulfate [PMID 33197057]; chromium(6+) [PMID 35101437]; cisplatin [PMID 27392435]; sodium arsenite [PMID 34032870].